cis-3-[2,2-Dichloro-1-(4-chlorophenyl)vinyl]-6-chlorocyclohexa-3,5-diene-1,2-diol + NAD+ <=> 1,1-Dichloro-2-(dihydroxy-4'-chlorophenyl)-2-(4'-chlorophenyl)ethylene + NADH + H+
KEGG reaction R12025

Equation
cis-3-[2,2-Dichloro-1-(4-chlorophenyl)vinyl]-6-chlorocyclohexa-3,5-diene-1,2-diol + NAD+ <=> 1,1-Dichloro-2-(dihydroxy-4'-chlorophenyl)-2-(4'-chlorophenyl)ethylene + NADH + H+

Compounds
NAD+ (C00003, C21H28N7O14P2)
NADH (C00004, C21H29N7O14P2)
H+ (C00080, H)
1,1-Dichloro-2-(dihydroxy-4'-chlorophenyl)-2-(4'-chlorophenyl)ethylene (C06644, C14H8Cl4O2)
cis-3-[2,2-Dichloro-1-(4-chlorophenyl)vinyl]-6-chlorocyclohexa-3,5-diene-1,2-diol (C21859, C14H10Cl4O2)

Substrate-product pairs
1,1-Dichloro-2-(dihydroxy-4'-chlorophenyl)-2-(4'-chlorophenyl)ethylene / cis-3-[2,2-Dichloro-1-(4-chlorophenyl)vinyl]-6-chlorocyclohexa-3,5-diene-1,2-diol (RC00057)

Pathways
Dioxin degradation (map00621)
Microbial metabolism in diverse environments (map01120)
Degradation of aromatic compounds (map01220)

Enzymes
(EC 1.3.1.-)

Orthologs
cis-2,3-dihydrobiphenyl-2,3-diol/cis-2,3-dihydrodiol-DDE dehydrogenase (bphB, K22676)

Comment
dehydrogenase
